Regulon: HomR regulon
Species: Lactococcus lactis subsp. lactis Il1403
Database: RegPrecise 3
Biological process: Methionine metabolism; Cysteine metabolism
Effector: O-acetyl-L-serine
Regulator family: LysR
Regulog: HomR - Streptococcaceae
Regulator type: Transcription factor
Regulation mode: activator
Size: 3 genes in 2 operons
Method: comparative genomics reconstruction; positions are relative to the first gene's start codon

Regulated operons:
Operon metB2
  Site: GCTATAAAAAAATCTTATAGC at -79 (score 6)
  metB2 (L0181): Cystathionine gamma-lyase (EC 4.4.1.1)
Operon metE-metF
  Site: CATATAGTTTAAAACTATAGG at -99 (score 4.3)
  metE (L0100): 5-methyltetrahydropteroyltriglutamate--homocysteine methyltransferase (EC 2.1.1.14)
  metF (L0099): 5,10-methylenetetrahydrofolate reductase (EC 1.5.1.20)
